Reaction: dTDP-L-4-oxovancosamine <=> dTDP-L-vancosamine
KEGG reaction R06630

## Equation
dTDP-L-4-oxovancosamine <=> dTDP-L-vancosamine

## Compounds
- dTDP-L-4-oxovancosamine (C12320, C17H27N3O13P2)
- dTDP-L-vancosamine (C12322, C17H29N3O13P2)

## Substrate-product pairs
- dTDP-L-4-oxovancosamine / dTDP-L-vancosamine (RC00261)

## Pathways
- Biosynthesis of vancomycin group antibiotics (map01055)
- Metabolic pathways (map01100)
- Biosynthesis of secondary metabolites (map01110)
- Biosynthesis of nucleotide sugars (map01250)

## Orthologs
- reductase VcaE (vcaE, K18836)

## Comment
- reductase,VcaE
